Steroid biosynthesis in Arabidopsis thaliana (Mouse-ear cress)

Class: Lipid metabolism

Member: 7-dehydrocholesterol reductase, gene DWF5 (At1g50430), UniProt Q9LDU6, EC 1.3.1.21
  cholesterol + NADP(+) = 7-dehydrocholesterol + NADPH + H(+) [RHEA:23984]
  Location: Endoplasmic reticulum membrane; Multi-pass membrane protein
  Function: Production of cholesterol by reduction of C7-C8 double bond of 7-dehydrocholesterol (7-DHC). Lesions in the gene coding for the enzyme cause dwarfism.
